Text mining of the figure suggests these Homo sapiens genes: TRAF6, TLR2, TLR4, TLR6, IRF6, TLR9, TLR10, TLR8, CHUK, TLR3, TLR5, BTRC, TLR7, IKBKG, IKBKB, TLR1

Caption: Conservation of the NF-κB signaling pathway from horseshoe crab to human. In the horseshoe crab (Left), solid and dashed arrows annotate the established and suggested pathways. The GNB-activated CrFC initiates the serine protease cascade to proteolytically process coagulogen to coagulin (a homologue of Spaetzle), which probably binds to the horseshoe crab TLR. Factor C also exists on the hemocyte surface as a biosensor for GNB (). Ligand binding to TLR or Factor C on the membrane might activate the CrTRAF, a homologue of vertebrate TRAF, and lead to the degradation of CrIκB through CrSlimb (), via a Slimb/β-TrCP-mediated proteosome pathway (). The released CrNFκB translocates to the nucleus to activate target genes, including CrIκB. The newly synthesized CrIκB inhibits the nuclear translocation of CrNFκB, creating an autoregulatory pathway (blue arrows). The NF-κB pathway also controls the expression of Factor C and CriNOS and probably affects the synthesis of antimicrobial peptides (AMPs). Similarly, the human p100 homologue, CrRelish, may also be activated by pathogen infection. However, whether CrRelish undergoes degradation and functions like human p100 remains to be ascertained. The schematic representation of the human TLR/NF-κB signaling pathway is shown (Right) (APPs, acute phase proteins) (, ). The familiar relationship between the human and horseshoe crab homologues forming the NF-κB cascade suggests they probably coevolved.
Paper: Evidence for the ancient origin of the NF-κB/IκB cascade: Its archaic role in pathogen infection and immunity. Xiao Wei Wang, et al. Proc Natl Acad Sci U S A. 2006 Mar 14;103(11):4204-4209. PMC1449671, Fig. 4
Pathway figure: Conservation of the NFKB signaling pathway from horseshoe crab to human
